GABA-A (a5-b1-g2) receptor
Type: complex
Organism: Homo sapiens
Identifier: SIGNOR-C335
Members: GABRB1, GABRG2, GABRA5

Targets:
GABA-A (a5-b1-g2) receptor (complex) down-regulates CRHR1 (indirect). PMID 33536967
GABA-A (a5-b1-g2) receptor (complex) down-regulates CRHR2 (indirect). PMID 33536967
GABA-A (a5-b1-g2) receptor (complex) down-regulates Excitatory_synaptic_transmission (phenotype) (indirect). PMID 18790874
GABA-A (a5-b1-g2) receptor (complex) up-regulates the quantity of chloride (small molecule) by relocalization. PMID 18790874